Floc'hlay2020 - SeaUrchin_model_ginsim (BioModels MODEL2002190001)

Multilevel logical model encompassing the Nodal and BMP pathways together with key transcription factors setting the dorsal-ventral axis in the sea urchin P. lividus embryo. This model accounts for the specification of wild-type ventral ectoderm, ciliary band and dorsal ectoderm, and further recapitulates sophisticated mutant phenotypes.
Publication: Deciphering and modelling the TGF-β signalling interplays specifying the dorsal-ventral axis of the sea urchin embryo. | Floc'hlay S, Molina MD, Hernandez C, Haillot E, Thomas-Chollier M, Lepage T, Thieffry Denis | Development (Cambridge, England) , 12/ 2020 , PubMed ID: 33298464 | Institut de Biologie de l'ENS (IBENS), École Normale Supérieure, CNRS, INSERM, Université PSL, 75005 Paris, France. | During sea urchin development, secretion of Nodal and BMP2/4 ligands and their antagonists Lefty and Chordin from a ventral organizer region specifies the ventral and dorsal territories. This process relies on a complex interplay between the Nodal and BMP pathways through numerous regulatory circuits. To decipher the interplay between these pathways, we used a combination of treatments with recombinant Nodal and BMP2/4 proteins and a computational modelling approach. We assembled a logical model focusing on cell responses to signalling inputs along the dorsal-ventral axis, which was extended to cover ligand diffusion and enable multicellular simulations. Our model simulations accurately recapitulate gene expression in wild type embryos, accounting for the specification of ventral ectoderm, ciliary band and dorsal ectoderm. Our model simulations further recapitulate various morphant phenotypes, reveals a dominance of the BMP pathway over the Nodal pathway, and stresses the crucial impact of the rate of Smad activation in D/V patterning. These results emphasise the key role of the mutual antagonism between the Nodal and BMP2/4 pathways in driving early dorsal-ventral patterning of the sea urchin embryo.

Format: SBML (L3V1)

Annotations: hasProperty; Mathematical Modelling Ontology Logical model